Propylthiouracil
Gallus gallus, Comparative Toxicogenomics Database, MeSH D011441

Propylthiouracil results in decreased expression of mRNA:
- IGF1 (PMID 26894911)
